A mathematical model

Component interface
  values: y = y_init
  d(y)/dt = Va * A * (one - y) / (C + one - y) - Vb * B * y / (D + y)

This is Nucleocytoplasmic oscillations of the yeast transcription factor Msn2: evidence for periodic PKA activation (CellML model, repository biosimulations/biosimulations-physiome).



This is an import for the model "garmendiatorres_2007_1.1model.cellml". It is used to define a reoccuring structure within the model and may be used for multiple equations in the model. This file is known to run only in OpenCell in conjunction with the base file.